Reaction: O2 + Indole-3-propionic acid <-> H2O2 + alpha,beta-Didehydroindole-3-propionic acid (SABIO-RK)
MetaNetX Reaction: MNXR133259

Chromobacterium violaceum: tryptophan alpha,beta-oxidase (EC 1.3.3.10). Source: L-tryptophan 2',3'-oxidase from Chromobacterium violaceum. Substrate specificity and mechanistic implications (PMID 7559518).
  O2 + Indole-3-propionic acid => alpha,beta-Didehydroindole-3-propionic acid + H2O2; pH 5.5, 30 °C; Km(Indole-3-propionic acid) 2e-05 ± 2.8e-06 M, kcat/Km(Indole-3-propionic acid) 2e+12 M^-1 s^-1, concentration(Indole-3-propionic acid) 0 to 3.7e-05 M, concentration(unknown compound) 6.6e-09 M, kcat 47.1 ± 3.1 s^-1